Organism: Homo sapiens

Steps (the source gives no order; links and order are inferred where one step's product is used by another):

Step 1. Complex assembly
Reaction: D4-GDI/RHO -> ARHA (RHOA) {active} + D4-GDI (ARHGDIB) [cytoplasm]
Enzyme or catalyst: Caspase 3 (CASP3)
Where:
  D4-GDI/RHO = complex of ARHA (RHOA), D4-GDI (ARHGDIB)
Next: step 3, step 5

Step 2. Complex assembly
Reaction: D4-GDI/RHO -> ARHA (RHOA) {active} + D4-GDI (ARHGDIB) [cytoplasm]
Enzyme or catalyst: interleukin 1beta-converting endopeptidase (CASP1)
Next: step 3, step 5

Step 3. Transport
Reaction: D4-GDI (ARHGDIB) [cytoplasm] -> D4-GDI (ARHGDIB) [nucleus]
Next: step 4

Step 4.
Reaction: c-JUN -> c-JUN {active}
Takes place in: nucleus
Enzyme or catalyst: D4-GDI (ARHGDIB)
Next: apoptosis

Step 5.
Reaction: ARHA (RHOA) {active} -> ARHA (RHOA)
Enzyme or catalyst: ARHGAP5

Members (6): ARHGAP5, ARHGDIB, CASP1, CASP3, JUN, RHOA

Pathway: d4gdi signaling pathway
BioCarta (as imported by the Pathway Interaction Database) d4gdipathway

Outcomes:
- apoptosis: positive regulators: ARHGAP5
- apoptosis: positive regulators: c-JUN {active}